Bmal1 (MGI:MGI:1096381)
Organism: Mus musculus
Type: Gene Ontology causal activity model

Annotated activities:
- Bmal1 has DNA binding; input Hif1a [physical interaction: PMID 9704006]
- Bmal1 has DNA binding [sequence orthology: GO_REF:0000008]
- Bmal1 has DNA-binding transcription factor activity [direct assay: PMID 12024206]
- Bmal1 acts causally upstream of or within regulation of DNA-templated transcription [direct assay: PMID 12024206]
- Bmal1 acts causally upstream of or within protein import into nucleus [direct assay: PMID 12897057]
- Bmal1 acts causally upstream of or within circadian rhythm [mutant phenotype: PMID 17264215]
- Bmal1 acts causally upstream of or within regulation of protein catabolic process [direct assay: PMID 12897057]
- Bmal1 acts causally upstream of or within positive regulation of transcription by RNA polymerase II [sequence orthology: GO_REF:0000008]
- Bmal1 acts causally upstream of or within positive regulation of transcription by RNA polymerase II (input Per1) [genetic interaction: PMID 16606840]
- Bmal1 has protein binding; input Crebbp [physical interaction: PMID 16606840]
- Bmal1 has transcription factor binding [sequence alignment: PMID 11707566]
Other statements:
- Bmal1 (located in nuclear body) [direct assay: PMID 18644859]
- Bmal1 (located in nucleus) [direct assay: PMID 12897057]
- Bmal1 (part of transcription regulator complex) [direct assay: PMID 16606840]